Testosterone (part 3 of 4)
Mus musculus, Comparative Toxicogenomics Database, MeSH D013739

- 1,2-dibromo-4-(1,2-dibromoethyl)cyclohexane inhibits the reaction [Testosterone deficiency results in decreased expression of NKX3-1 mRNA] (PMID 33848595)
- 1,2-dibromo-4-(1,2-dibromoethyl)cyclohexane inhibits the reaction [Testosterone deficiency results in increased expression of NOXA1 mRNA] (PMID 33848595)
- 1,2-dibromo-4-(1,2-dibromoethyl)cyclohexane inhibits the reaction [Testosterone deficiency results in increased expression of NOXO1 mRNA] (PMID 33848595)
- NR0B2 protein affects the metabolism of Testosterone (PMID 17289919)
- [Diethylstilbestrol results in increased expression of NR2F2 protein] which affects the abundance of Testosterone (PMID 22615892)
- [NR5A1 protein co-treated with 8-Bromo Cyclic Adenosine Monophosphate] results in increased abundance of Testosterone (PMID 21610156)
- 1,2-dibromo-4-(1,2-dibromoethyl)cyclohexane inhibits the reaction [Testosterone deficiency results in decreased expression of NRIP3 mRNA] (PMID 33848595)
- 1,2-dibromo-4-(1,2-dibromoethyl)cyclohexane inhibits the reaction [Testosterone deficiency results in decreased expression of NUDT22 mRNA] (PMID 33848595)
- 1,2-dibromo-4-(1,2-dibromoethyl)cyclohexane inhibits the reaction [Testosterone deficiency results in increased expression of NXPE4 mRNA] (PMID 33848595)
- 1,2-dibromo-4-(1,2-dibromoethyl)cyclohexane inhibits the reaction [Testosterone deficiency results in decreased expression of ODC1 mRNA] (PMID 33848595)
- CB 3717 inhibits the reaction [Testosterone results in increased activity of ODC1 protein] (PMID 11139396)
- CB 3717 inhibits the reaction [Testosterone results in increased expression of ODC1 mRNA] (PMID 11139396)
- Reserpine inhibits the reaction [Testosterone results in increased activity of ODC1 protein] (PMID 17371283, 9194572)
- Reserpine inhibits the reaction [Testosterone results in increased expression of ODC1 mRNA] (PMID 9194572)
- 1,2-dibromo-4-(1,2-dibromoethyl)cyclohexane inhibits the reaction [Testosterone deficiency results in decreased expression of OSBPL6 mRNA] (PMID 33848595)
- 1,2-dibromo-4-(1,2-dibromoethyl)cyclohexane inhibits the reaction [Testosterone deficiency results in increased expression of OXCT1 mRNA] (PMID 33848595)
- 1,2-dibromo-4-(1,2-dibromoethyl)cyclohexane inhibits the reaction [Testosterone deficiency results in decreased expression of P2RX5 mRNA] (PMID 33848595)
- 1,2-dibromo-4-(1,2-dibromoethyl)cyclohexane inhibits the reaction [Testosterone deficiency results in increased expression of P2RY13 mRNA] (PMID 33848595)
- PAWR gene mutant form results in increased susceptibility to Testosterone (PMID 15877079)
- 1,2-dibromo-4-(1,2-dibromoethyl)cyclohexane inhibits the reaction [Testosterone deficiency results in increased expression of PBX1 mRNA] (PMID 33848595)
- 1,2-dibromo-4-(1,2-dibromoethyl)cyclohexane inhibits the reaction [Testosterone deficiency results in decreased expression of PDIA5 mRNA] (PMID 33848595)
- 1,2-dibromo-4-(1,2-dibromoethyl)cyclohexane inhibits the reaction [Testosterone deficiency results in decreased expression of PDLIM2 mRNA] (PMID 33848595)
- 1,2-dibromo-4-(1,2-dibromoethyl)cyclohexane inhibits the reaction [Testosterone deficiency results in decreased expression of PDP2 mRNA] (PMID 33848595)
- 1,2-dibromo-4-(1,2-dibromoethyl)cyclohexane inhibits the reaction [Testosterone deficiency results in decreased expression of PDXDC1 mRNA] (PMID 33848595)
- 1,2-dibromo-4-(1,2-dibromoethyl)cyclohexane inhibits the reaction [Testosterone deficiency results in decreased expression of PEX11G mRNA] (PMID 33848595)
- 1,2-dibromo-4-(1,2-dibromoethyl)cyclohexane inhibits the reaction [Testosterone deficiency results in increased expression of PEX3 mRNA] (PMID 33848595)
- 1,2-dibromo-4-(1,2-dibromoethyl)cyclohexane inhibits the reaction [Testosterone deficiency results in decreased expression of PFKFB4 mRNA] (PMID 33848595)
- 1,2-dibromo-4-(1,2-dibromoethyl)cyclohexane inhibits the reaction [Testosterone deficiency results in decreased expression of PHF19 mRNA] (PMID 33848595)
- 1,2-dibromo-4-(1,2-dibromoethyl)cyclohexane inhibits the reaction [Testosterone deficiency results in decreased expression of PIGA mRNA] (PMID 33848595)
- PIM1 results in increased susceptibility to [Testosterone co-treated with Estradiol] (PMID 23565217)
- 1,2-dibromo-4-(1,2-dibromoethyl)cyclohexane inhibits the reaction [Testosterone deficiency results in decreased expression of PLEKHA8 mRNA] (PMID 33848595)
- 1,2-dibromo-4-(1,2-dibromoethyl)cyclohexane inhibits the reaction [Testosterone deficiency results in increased expression of PLSCR1 mRNA] (PMID 33848595)
- 1,2-dibromo-4-(1,2-dibromoethyl)cyclohexane inhibits the reaction [Testosterone deficiency results in decreased expression of POMGNT2 mRNA] (PMID 33848595)
- 1,2-dibromo-4-(1,2-dibromoethyl)cyclohexane inhibits the reaction [Testosterone deficiency results in decreased expression of POMT2 mRNA] (PMID 33848595)
- POR protein affects the metabolism of Testosterone (PMID 15328377)
- 1,2-dibromo-4-(1,2-dibromoethyl)cyclohexane inhibits the reaction [Testosterone deficiency results in increased expression of PPA2 mRNA] (PMID 33848595)
- PPARA affects the reaction [perfluorooctanoic acid results in decreased abundance of Testosterone] (PMID 21712084)
- 1,2-dibromo-4-(1,2-dibromoethyl)cyclohexane inhibits the reaction [Testosterone deficiency results in increased expression of PPDPF mRNA] (PMID 33848595)
- 1,2-dibromo-4-(1,2-dibromoethyl)cyclohexane inhibits the reaction [Testosterone deficiency results in decreased expression of PREB mRNA] (PMID 33848595)
- 1,2-dibromo-4-(1,2-dibromoethyl)cyclohexane inhibits the reaction [Testosterone deficiency results in increased expression of PRKD3 mRNA] (PMID 33848595)
- 1,2-dibromo-4-(1,2-dibromoethyl)cyclohexane inhibits the reaction [Testosterone deficiency results in increased expression of PSMB9 mRNA] (PMID 33848595)
- 1,2-dibromo-4-(1,2-dibromoethyl)cyclohexane inhibits the reaction [Testosterone deficiency results in increased expression of PSME1 mRNA] (PMID 33848595)
- 1,2-dibromo-4-(1,2-dibromoethyl)cyclohexane inhibits the reaction [Testosterone deficiency results in decreased expression of PTGES3L mRNA] (PMID 33848595)
- 1,2-dibromo-4-(1,2-dibromoethyl)cyclohexane inhibits the reaction [Testosterone deficiency results in decreased expression of PYCR1 mRNA] (PMID 33848595)
- 1,2-dibromo-4-(1,2-dibromoethyl)cyclohexane inhibits the reaction [Testosterone deficiency results in increased expression of PYGB mRNA] (PMID 33848595)
- 1,2-dibromo-4-(1,2-dibromoethyl)cyclohexane inhibits the reaction [Testosterone deficiency results in increased expression of RAB32 mRNA] (PMID 33848595)
- 1,2-dibromo-4-(1,2-dibromoethyl)cyclohexane inhibits the reaction [Testosterone deficiency results in decreased expression of RAB39B mRNA] (PMID 33848595)
- 1,2-dibromo-4-(1,2-dibromoethyl)cyclohexane inhibits the reaction [Testosterone deficiency results in increased expression of RASA2 mRNA] (PMID 33848595)
- 1,2-dibromo-4-(1,2-dibromoethyl)cyclohexane inhibits the reaction [Testosterone deficiency results in increased expression of RASSF7 mRNA] (PMID 33848595)
- 1,2-dibromo-4-(1,2-dibromoethyl)cyclohexane inhibits the reaction [Testosterone deficiency results in increased expression of REEP3 mRNA] (PMID 33848595)
- 1,2-dibromo-4-(1,2-dibromoethyl)cyclohexane inhibits the reaction [Testosterone deficiency results in decreased expression of RHBDD3 mRNA] (PMID 33848595)
- 1,2-dibromo-4-(1,2-dibromoethyl)cyclohexane inhibits the reaction [Testosterone deficiency results in increased expression of RIN2 mRNA] (PMID 33848595)
- 1,2-dibromo-4-(1,2-dibromoethyl)cyclohexane inhibits the reaction [Testosterone deficiency results in increased expression of RNF103 mRNA] (PMID 33848595)
- 1,2-dibromo-4-(1,2-dibromoethyl)cyclohexane inhibits the reaction [Testosterone deficiency results in increased expression of RNF145 mRNA] (PMID 33848595)
- 1,2-dibromo-4-(1,2-dibromoethyl)cyclohexane inhibits the reaction [Testosterone deficiency results in decreased expression of RNU6 mRNA] (PMID 33848595)
- 1,2-dibromo-4-(1,2-dibromoethyl)cyclohexane inhibits the reaction [Testosterone deficiency results in increased expression of RPL22 mRNA] (PMID 33848595)
- Testosterone inhibits the reaction [Testosterone deficiency results in decreased phosphorylation of RPS6KB1 protein] (PMID 21045173)
- 1,2-dibromo-4-(1,2-dibromoethyl)cyclohexane inhibits the reaction [Testosterone deficiency results in decreased expression of RRBP1 mRNA] (PMID 33848595)
- 1,2-dibromo-4-(1,2-dibromoethyl)cyclohexane inhibits the reaction [Testosterone deficiency results in decreased expression of SCGB2B7 mRNA] (PMID 33848595)
- 1,2-dibromo-4-(1,2-dibromoethyl)cyclohexane inhibits the reaction [Testosterone deficiency results in decreased expression of SEC22B mRNA] (PMID 33848595)
- 1,2-dibromo-4-(1,2-dibromoethyl)cyclohexane inhibits the reaction [Testosterone deficiency results in decreased expression of SERF2 mRNA] (PMID 33848595)
- [Testosterone co-treated with Estradiol] results in increased expression of SERPINA1F mRNA (PMID 16707773)
- 1,2-dibromo-4-(1,2-dibromoethyl)cyclohexane inhibits the reaction [Testosterone deficiency results in increased expression of SERPINB1A mRNA] (PMID 33848595)
- 1,2-dibromo-4-(1,2-dibromoethyl)cyclohexane inhibits the reaction [Testosterone deficiency results in increased expression of SIPA1L1 mRNA] (PMID 33848595)
- Testosterone inhibits the reaction [Testosterone deficiency results in decreased expression of SLC15A5 mRNA] (PMID 21045173)
- 1,2-dibromo-4-(1,2-dibromoethyl)cyclohexane inhibits the reaction [Testosterone deficiency results in increased expression of SLC16A11 mRNA] (PMID 33848595)
- 1,2-dibromo-4-(1,2-dibromoethyl)cyclohexane inhibits the reaction [Testosterone deficiency results in decreased expression of SLC17A9 mRNA] (PMID 33848595)
- Testosterone inhibits the reaction [Testosterone deficiency results in decreased expression of SLC2A3 mRNA] (PMID 21045173)
- Testosterone inhibits the reaction [Testosterone deficiency results in decreased expression of SLC30A2 mRNA] (PMID 21045173)
- 1,2-dibromo-4-(1,2-dibromoethyl)cyclohexane inhibits the reaction [Testosterone deficiency results in increased expression of SLC34A2 mRNA] (PMID 33848595)
- Testosterone inhibits the reaction [Testosterone deficiency results in decreased expression of SLC38A4 mRNA] (PMID 21045173)
- 1,2-dibromo-4-(1,2-dibromoethyl)cyclohexane inhibits the reaction [Testosterone deficiency results in increased expression of SLC39A8 mRNA] (PMID 33848595)
- 1,2-dibromo-4-(1,2-dibromoethyl)cyclohexane inhibits the reaction [Testosterone deficiency results in increased expression of SLC40A1 mRNA] (PMID 33848595)
- 1,2-dibromo-4-(1,2-dibromoethyl)cyclohexane inhibits the reaction [Testosterone deficiency results in decreased expression of SMARCD3 mRNA] (PMID 33848595)
- 1,2-dibromo-4-(1,2-dibromoethyl)cyclohexane inhibits the reaction [Testosterone deficiency results in decreased expression of SMPDL3A mRNA] (PMID 33848595)
- 1,2-dibromo-4-(1,2-dibromoethyl)cyclohexane inhibits the reaction [Testosterone deficiency results in decreased expression of SNHG18 mRNA] (PMID 33848595)
- 1,2-dibromo-4-(1,2-dibromoethyl)cyclohexane inhibits the reaction [Testosterone deficiency results in increased expression of SOCS5 mRNA] (PMID 33848595)
- 1,2-dibromo-4-(1,2-dibromoethyl)cyclohexane inhibits the reaction [Testosterone deficiency results in increased expression of SORL1 mRNA] (PMID 33848595)
- 1,2-dibromo-4-(1,2-dibromoethyl)cyclohexane inhibits the reaction [Testosterone deficiency results in increased expression of SPATA24 mRNA] (PMID 33848595)
- 1,2-dibromo-4-(1,2-dibromoethyl)cyclohexane inhibits the reaction [Testosterone deficiency results in decreased expression of SPG7 mRNA] (PMID 33848595)
- 1,2-dibromo-4-(1,2-dibromoethyl)cyclohexane inhibits the reaction [Testosterone deficiency results in decreased expression of SPINK11 mRNA] (PMID 33848595)
- 1,2-dibromo-4-(1,2-dibromoethyl)cyclohexane inhibits the reaction [Testosterone deficiency results in decreased expression of SPINK5 mRNA] (PMID 33848595)
- 1,2-dibromo-4-(1,2-dibromoethyl)cyclohexane inhibits the reaction [Testosterone deficiency results in decreased expression of SS18L2 mRNA] (PMID 33848595)
- [chromium hexavalent ion results in decreased expression of STAR protein] which results in decreased abundance of Testosterone (PMID 39121936)
- [Lipopolysaccharides results in decreased expression of STAR protein] which results in decreased abundance of Testosterone (PMID 8828518)
- 1,2-dibromo-4-(1,2-dibromoethyl)cyclohexane inhibits the reaction [Testosterone deficiency results in increased expression of STEAP2 mRNA] (PMID 33848595)
- 1,2-dibromo-4-(1,2-dibromoethyl)cyclohexane inhibits the reaction [Testosterone deficiency results in increased expression of SUCLG2 mRNA] (PMID 33848595)
- 1,2-dibromo-4-(1,2-dibromoethyl)cyclohexane inhibits the reaction [Testosterone deficiency results in increased expression of SWAP70 mRNA] (PMID 33848595)
- 1,2-dibromo-4-(1,2-dibromoethyl)cyclohexane inhibits the reaction [Testosterone deficiency results in decreased expression of SYBU mRNA] (PMID 33848595)
- 1,2-dibromo-4-(1,2-dibromoethyl)cyclohexane inhibits the reaction [Testosterone deficiency results in increased expression of SYTL3 mRNA] (PMID 33848595)
- 1,2-dibromo-4-(1,2-dibromoethyl)cyclohexane inhibits the reaction [Testosterone deficiency results in decreased expression of SYVN1 mRNA] (PMID 33848595)
- 1,2-dibromo-4-(1,2-dibromoethyl)cyclohexane inhibits the reaction [Testosterone deficiency results in increased expression of TAX1BP1 mRNA] (PMID 33848595)
- 1,2-dibromo-4-(1,2-dibromoethyl)cyclohexane inhibits the reaction [Testosterone deficiency results in decreased expression of TBL2 mRNA] (PMID 33848595)
- 1,2-dibromo-4-(1,2-dibromoethyl)cyclohexane inhibits the reaction [Testosterone deficiency results in decreased expression of TFRC mRNA] (PMID 33848595)
- 1,2-dibromo-4-(1,2-dibromoethyl)cyclohexane inhibits the reaction [Testosterone deficiency results in increased expression of TGFB2 mRNA] (PMID 33848595)
- 1,2-dibromo-4-(1,2-dibromoethyl)cyclohexane inhibits the reaction [Testosterone deficiency results in increased expression of TGM2 mRNA] (PMID 33848595)
- Cycloheximide inhibits the reaction [Testosterone results in decreased expression of THBS1 mRNA] (PMID 16723184)
- 1,2-dibromo-4-(1,2-dibromoethyl)cyclohexane inhibits the reaction [Testosterone deficiency results in decreased expression of TMEM160 mRNA] (PMID 33848595)
- 1,2-dibromo-4-(1,2-dibromoethyl)cyclohexane inhibits the reaction [Testosterone deficiency results in decreased expression of TMEM214 mRNA] (PMID 33848595)
- 1,2-dibromo-4-(1,2-dibromoethyl)cyclohexane inhibits the reaction [Testosterone deficiency results in increased expression of TNIK mRNA] (PMID 33848595)
- Testosterone inhibits the reaction [Testosterone deficiency results in increased expression of TRIM63 mRNA] (PMID 21045173)
- gingerol inhibits the reaction [Testosterone results in decreased expression of TRP53 protein] (PMID 18030663)
- 1,2-dibromo-4-(1,2-dibromoethyl)cyclohexane inhibits the reaction [Testosterone deficiency results in decreased expression of TRPV6 mRNA] (PMID 33848595)
- TSC22D3 gene mutant form results in increased abundance of Testosterone (PMID 22556341)
- 1,2-dibromo-4-(1,2-dibromoethyl)cyclohexane inhibits the reaction [Testosterone deficiency results in decreased expression of TTC7B mRNA] (PMID 33848595)
- 1,2-dibromo-4-(1,2-dibromoethyl)cyclohexane inhibits the reaction [Testosterone deficiency results in decreased expression of TTPAL mRNA] (PMID 33848595)
- Testosterone inhibits the reaction [Testosterone deficiency results in decreased expression of UCP1 mRNA] (PMID 21045173)
- 1,2-dibromo-4-(1,2-dibromoethyl)cyclohexane inhibits the reaction [Testosterone deficiency results in increased expression of UHRF2 mRNA] (PMID 33848595)
- 1,2-dibromo-4-(1,2-dibromoethyl)cyclohexane inhibits the reaction [Testosterone deficiency results in decreased expression of USO1 mRNA] (PMID 33848595)
- 1,2-dibromo-4-(1,2-dibromoethyl)cyclohexane inhibits the reaction [Testosterone deficiency results in decreased expression of VEGFA mRNA] (PMID 33848595)
- 1,2-dibromo-4-(1,2-dibromoethyl)cyclohexane inhibits the reaction [Testosterone deficiency results in increased expression of VNN3 mRNA] (PMID 33848595)
- 1,2-dibromo-4-(1,2-dibromoethyl)cyclohexane inhibits the reaction [Testosterone deficiency results in increased expression of VSIG10 mRNA] (PMID 33848595)
- 1,2-dibromo-4-(1,2-dibromoethyl)cyclohexane inhibits the reaction [Testosterone deficiency results in decreased expression of WFDC3 mRNA] (PMID 33848595)
- 1,2-dibromo-4-(1,2-dibromoethyl)cyclohexane inhibits the reaction [Testosterone deficiency results in decreased expression of WIPI1 mRNA] (PMID 33848595)
- 1,2-dibromo-4-(1,2-dibromoethyl)cyclohexane inhibits the reaction [Testosterone deficiency results in increased expression of WWC2 mRNA] (PMID 33848595)
- 1,2-dibromo-4-(1,2-dibromoethyl)cyclohexane inhibits the reaction [Testosterone deficiency results in decreased expression of WWP1 mRNA] (PMID 33848595)
- 1,2-dibromo-4-(1,2-dibromoethyl)cyclohexane inhibits the reaction [Testosterone deficiency results in decreased expression of ZBTB16 mRNA] (PMID 33848595)
- 1,2-dibromo-4-(1,2-dibromoethyl)cyclohexane inhibits the reaction [Testosterone deficiency results in increased expression of ZC3H6 mRNA] (PMID 33848595)
- 1,2-dibromo-4-(1,2-dibromoethyl)cyclohexane inhibits the reaction [Testosterone deficiency results in increased expression of ZFP608 mRNA] (PMID 33848595)

Effects on cell and tissue processes:
- Testosterone results in decreased adipose tissue development, in Adipocytes (PMID 18801408)
- [perfluorooctanoic acid affects androgen biosynthetic process] which affects the secretion of Testosterone, in Leydig Cells, Cell Line, Tumor (PMID 30508572)
- Testosterone deficiency results in decreased androgen catabolic process, in Kidney (PMID 22522787)
- [Testosterone deficiency results in decreased androgen catabolic process] which results in decreased chemical synthesis of 15-hydroxytestosterone, in Kidney (PMID 22522787)
- [beta-Naphthoflavone results in increased androgen metabolic process] which results in increased hydroxylation of Testosterone, in Liver (PMID 19903449)
- Chloramphenicol inhibits the reaction [[Phenytoin results in increased androgen metabolic process] which results in increased hydroxylation of Testosterone], in Liver (PMID 19903449)
- Chloramphenicol inhibits the reaction [[Phenytoin results in increased androgen metabolic process] which results in increased hydroxylation of Testosterone], in Brain, Microsomes (PMID 19226368)
- [Dexamethasone results in increased androgen metabolic process] which results in increased hydroxylation of Testosterone, in Liver (PMID 19903449)
- [Equol affects androgen metabolic process] which results in decreased abundance of Testosterone, in Ovarian Follicle (PMID 26876617)
- Ketoconazole inhibits the reaction [[Phenytoin results in increased androgen metabolic process] which results in increased hydroxylation of Testosterone], in Liver (PMID 19903449)
- Ketoconazole inhibits the reaction [[Phenytoin results in increased androgen metabolic process] which results in increased hydroxylation of Testosterone], in Brain, Microsomes (PMID 19226368)
- [Methylcholanthrene results in increased androgen metabolic process] which results in increased hydroxylation of Testosterone, in Liver (PMID 19903449)
- [NAD co-treated with NADP deficiency] inhibits the reaction [[Phenytoin results in increased androgen metabolic process] which results in increased hydroxylation of Testosterone], in Brain, Microsomes (PMID 19226368)
- N-benzyl-1-aminobenzotriazole inhibits the reaction [[Phenytoin results in increased androgen metabolic process] which results in increased hydroxylation of Testosterone], in Brain, Microsomes (PMID 19226368)
- Nifedipine inhibits the reaction [[Phenytoin results in increased androgen metabolic process] which results in increased hydroxylation of Testosterone], in Liver (PMID 19903449)
- Nifedipine inhibits the reaction [[Phenytoin results in increased androgen metabolic process] which results in increased hydroxylation of Testosterone], in Brain, Microsomes (PMID 19226368)
- Orphenadrine inhibits the reaction [[Phenytoin results in increased androgen metabolic process] which results in increased hydroxylation of Testosterone], in Liver (PMID 19903449)
- Orphenadrine inhibits the reaction [[Phenytoin results in increased androgen metabolic process] which results in increased hydroxylation of Testosterone], in Brain, Microsomes (PMID 19226368)
- [Phenytoin results in increased androgen metabolic process] which results in increased hydroxylation of Testosterone, in Liver (PMID 19903449)
- [Phenytoin results in increased androgen metabolic process] which results in increased hydroxylation of Testosterone, in Brain, Microsomes (PMID 19226368)
- [1,3-butadiene affects C21-steroid hormone metabolic process] which results in decreased abundance of Testosterone, in Lung (PMID 34648870)
- BAX affects the reaction [Testosterone results in decreased cell death], in Septal Nuclei, Neurons (PMID 15342910)
- BAX affects the reaction [Testosterone results in increased cell death], in Preoptic Area, Neurons (PMID 15342910)
- Testosterone results in decreased cell death, in Septal Nuclei, Neurons (PMID 15342910)
- Testosterone results in increased cell death, in Preoptic Area, Neurons (PMID 15342910)
- [LHB protein results in increased abundance of Testosterone] which results in decreased cell differentiation, in Spermatogonia (PMID 11466222)
- Testosterone results in increased cell differentiation, in Epidermis (PMID 1165448)
- Testosterone results in increased cell differentiation, in Sebaceous Glands (PMID 1165448)
- CDKN1B protein inhibits the reaction [Testosterone results in increased cell population proliferation], in Prostate (PMID 20932324)
- Cyproterone Acetate inhibits the reaction [Testosterone results in increased cell population proliferation], in Mammary Glands, Animal, Cell Line, Tumor (PMID 2936615)
- Mifepristone inhibits the reaction [Testosterone results in increased cell population proliferation], in Mammary Glands, Animal, Cell Line, Tumor (PMID 2936615)
- Testosterone results in increased cell population proliferation, in Prostate (PMID 20932324)
- Testosterone results in increased cell population proliferation, in Mammary Glands, Animal, Cell Line, Tumor (PMID 2936615)
- Testosterone results in increased cell population proliferation, in Prostate, Endothelial Cells (PMID 14673953)
- Testosterone results in increased cell population proliferation, in Melanocytes, Cell Line, Tumor (PMID 18336327)
